Reaction: H2O + O2 + D-Tyrosine <-> NH3 + H2O2 + 3-(4-Hydroxyphenyl)pyruvate (SABIO-RK)

Cyprinus carpio: D-amino-acid oxidase (EC 1.4.3.3), Q6TGN2. Source: Catalytic and structural characteristics of carp hepatopancreas D-amino acid oxidase expressed in Escherichia coli (PMID 15694590).
  O2 + D-Tyrosine + H2O => 3-(4-Hydroxyphenyl)pyruvate + NH3 + H2O2; tissue hepatopancreas; rate law Michaelis-Menten; recombinant; pH 8, 37 °C; Km(D-Tyrosine) 0.000226 M, Vmax 0.003 mol s^-1 g^-1, kcat 117 s^-1, kcat/Km(D-Tyrosine) 5.18e+05 M^-1 s^-1
Homo sapiens: D-amino-acid oxidase (EC 1.4.3.3), DAO (P14920). Source: Structural basis of D-DOPA oxidation by D-amino acid oxidase: alternative pathway for dopamine biosynthesis (PMID 17303072).
  O2 + D-Tyrosine + H2O => 3-(4-Hydroxyphenyl)pyruvate + NH3 + H2O2; cofactor FAD; recombinant; pH 8.3, 25 °C; Km(D-Tyrosine) 0.0011 M, concentration(FAD) 5e-05 M, kcat 14.83 s^-1, concentration(unknown compound) 0.0028 mg/ml, kcat/Km(D-Tyrosine) 1.3e+04 M^-1 s^-1